Ranitidine
organism not stated, Comparative Toxicogenomics Database, MeSH D011899

Ranitidine results in decreased activity of protein:
- HRH2 (PMID 8774841)

Interactions in context:
- Ranitidine binds to and results in decreased activity of HRH2 protein (PMID 11219486, 11419818, 11519776)
- Ranitidine inhibits the reaction [SLC22A2 protein results in increased uptake of 1-Methyl-4-phenylpyridinium] (PMID 20924140)
- Ranitidine inhibits the reaction [SLC22A8 protein results in increased uptake of p-Aminohippuric Acid] (PMID 20924140)
